Heme A biosynthesis in Bacillus cereus (strain G9842)

Class: Porphyrin-containing compound metabolism

Sub-pathway: heme A from heme O
Step 1 of 1: Heme A synthase, gene ctaA (BCG9842_B1191), UniProt B7IVI3, EC 1.17.99.9
  Fe(II)-heme o + 2 A + H2O => Fe(II)-heme a + 2 AH2 [RHEA:63388]
  Cofactors: heme b
  Location: Cell membrane; Multi-pass membrane protein
  Evidence for the pathway: by sequence model
